Reaction: hexadecanoate + 1,2-Diacyl-sn-glycerol (1-(9Z)-octadecenoyl,2-hexadecanoyl, 18:1(9Z)/16:0) = Triacylglycerol (18:1(9Z)/16:0/16:0) + H2O
Not balanced or not checked.
Compounds:
- hexadecanoate (MNXM108; chebi:7896), C16H31O2, charge -1, SMILES CCCCCCCCCCCCCCCC(=O)[O-]
- 1,2-Diacyl-sn-glycerol (1-(9Z)-octadecenoyl,2-hexadecanoyl, 18:1(9Z)/16:0) (MNXM146745; biggM:12dgr1819Z160)
- Triacylglycerol (18:1(9Z)/16:0/16:0) (MNXM1094214; biggM:tag1819Z160160)
- H2O (WATER; mnx:WATER), H2O, charge 0, SMILES [H]O[H]

The same reaction in each source database:
- BiGG: H+ + Hexadecanoate (n-C16:0) + 1,2-Diacyl-sn-glycerol (1-(9Z)-octadecenoyl,2-hexadecanoyl, 18:1(9Z)/16:0) = H2O H2O + Triacylglycerol (18:1(9Z)/16:0/16:0)

Names: Triacylglycerol acylhydrolase (18:1(9Z)/16:0/16:0)

Source identifiers: BiGG TAGAH_OLE_PALM_PALM_c
MetaNetX MNXR162870
